# Pyruvate kinase (gene PKM2, UniProt Q8WUW7, HMDBP08964, locus 15q22)

Organism: Homo sapiens
General function: Involved in magnesium ion binding
Specific function: ATP + pyruvate = ADP + phosphoenolpyruvate
Domains: PK (PF00224), PK_C (PF02887)

## Associated metabolites
Potassium

## Gene Ontology
Function: cation binding; pyruvate kinase activity; potassium ion binding; alkali metal ion binding; magnesium ion binding; ion binding; metal ion binding; binding; catalytic activity; transferase activity; transferase activity, transferring phosphorus-containing groups; kinase activity
Process: hexose metabolic process; glucose metabolic process; glucose catabolic process; glycolysis; monosaccharide metabolic process; alcohol metabolic process; metabolic process; small molecule metabolic process

## References
PMID 15489334